MNXR199731: reaction in the MetaNetX namespace

Reaction: malonyl-CoA (MNXM1106093) + holo [CurB acyl-carrier protein] (MNXM1562828) = malonyl-[CurB acyl-carrier protein] (MNXM1562972) + CoA (MNXM727276)
Mass and charge balanced.
Compounds:
- malonyl-CoA (MNXM1106093; chebi:57384), C24H33N7O19P3S, charge -5, SMILES CC(C)(COP(=O)([O-])OP(=O)([O-])OC[C@H]1O[C@@H](N2C=NC3=C2N=CN=C3N)[C@H](O)[C@@H]1OP(=O)([O-])[O-])[C@@H](O)C(=O)NCCC(=O)NCCSC(=O)CC(=O)[O-]
- holo [CurB acyl-carrier protein] (MNXM1562828; metacycM:CurB-ACP), C14H25N3O8PS*2, charge -1, SMILES [*]N[C@@H](COP(=O)([O-])OCC(C)(C)[C@@H](O)C(=O)NCCC(=O)NCCS)C([*])=O
- malonyl-[CurB acyl-carrier protein] (MNXM1562972; metacycM:Malonyl-CurB), C17H26N3O11PS*2, charge -2, SMILES [*]N[C@@H](COP(=O)([O-])OCC(C)(C)[C@@H](O)C(=O)NCCC(=O)NCCSC(=O)CC(=O)[O-])C([*])=O
- CoA (MNXM727276; chebi:57287), C21H32N7O16P3S, charge -4, SMILES CC(C)(COP(=O)([O-])OP(=O)([O-])OC[C@H]1O[C@@H](N2C=NC3=C2N=CN=C3N)[C@H](O)[C@@H]1OP(=O)([O-])[O-])[C@@H](O)C(=O)NCCC(=O)NCCS

The same reaction in each source database:
- MetaCyc RXN-23038: holo [CurB acyl-carrier protein] + malonyl-CoA => malonyl-[CurB acyl-carrier protein] + coenzyme A
